Insulin regulation of major metabolic responses in the cells
A Lanosteryl triterpene from Protorhus longifolia augments insulin signaling in type 1 diabetic rats. Mabhida Sihle Ephraim, et al. BMC Complement Altern Med. 2018;18:265. PMC6167861, F5

Overview of insulin regulation of major metabolic responses in the cells. Under physiological conditions, insulin binds to its receptor (IR) to enhance positive tyrosine IRS-1 phosphorylation, promoting the activation of PI3-K which in turn phosphorylates and activates p-Akt. High expression of p-Akt activates translocation of glucose transporter 4 and thus increasing glucose uptake by the cell. p-Akt also further phosphorylates GSK-3β, promoting the glucose storage as glycogen. Under pathophysiological conditions, oxidative stress and pro-inflammatory cytokines such as IL-6 enhance negative phosphorylation of IRS-1 serine (307), causing insulin resistance. Activated NF-KB activates serine/threonine kinases (JNK) which phosphorylates IRS-1 and also works via other pathways such as SOCS expression to inhibit the insulin signaling pathway

Candidate Homo sapiens genes, from OCR of the figure and alias matching: ST3GAL4, SLC2A4, SLC2A1, NFKB1, MAPK8, MAPK9, MAPK10, PIK3CA, PIK3CB, PIK3CD, PIK3CG, PIK3R3, PIK3R4, PIK3R5, PIK3R6, PIK3R1, PIK3R2, CISH, AKT1, AKT2, AKT3, STAT3, IL6
